spint1a (ZFIN:ZDB-GENE-040426-2169)
GO-CAM causal activity model. Organism: Danio rerio.

Annotated activities:
- spint1a acts causally upstream of or within neutrophil chemotaxis [mutant phenotype: PMID 17881499]
- spint1a acts causally upstream of or within collagen fibril organization [genetic interaction: PMID 26015541]
- spint1a acts causally upstream of or within epithelium development [genetic interaction: PMID 26015541]
- spint1a acts causally upstream of or within epidermis development [mutant phenotype: PMID 17881499]